Histone Deacetylase Inhibitor-Induced Autophagy in Tumor Cells: Implications for p53
PMC5618532

Possible Homo sapiens genes, matched automatically to the figure's text: BAX, TSC2, BCL2, MTOR, ULK1
